Target: STRAP
Organism: Homo sapiens
Identifier: Q9Y3F4
Protein name: Serine-threonine kinase receptor-associated protein

Regulation collected from pathway and interaction resources:
- MAP3K5 (Mitogen-activated protein kinase kinase kinase 5) acts on STRAP [InnateDB, PhosphoSite, RLIMS-P, Sparser, iPTMnet; PMID 19880523, 21148321, 29783958, 29849900]
- SMAD7 (SMAD family member 7) activates STRAP [CancerCellMap, Cui2007, HPRD, NetPath, SIGNOR, SignaLink3, Wang; PMID 10757800, 17314099, 23331499]
- SMAD3 (SMAD family member 3) inhibits STRAP [Cui2007, HPRD, NetPath, SPIKE, Wang; PMID 10757800, 16189514]
- TGFBR1 (TGF-beta receptor type-1) inhibits STRAP [Cui2007, HPRD, NetPath, PhosphoPoint, SPIKE, Wang; PMID 9856985, 17314099]
- ATM (Serine-protein kinase ATM) activates STRAP [SPIKE, Wang; PMID 18833288]
- CHEK2 (Serine/threonine-protein kinase Chk2) activates STRAP [SPIKE; PMID 18833288]
- PDPK1 (3-phosphoinositide-dependent protein kinase 1) activates STRAP [HPRD, NetPath, PhosphoPoint, Wang; PMID 16251192]
- SMAD2 (SMAD family member 2) inhibits STRAP [CancerCellMap, Cui2007, HPRD, NetPath, Wang; PMID 10757800]
- TGFBR2 (TGF-beta receptor type-2) inhibits STRAP [CancerCellMap, Cui2007, HPRD, NetPath, PhosphoPoint, SPIKE, Wang; PMID 9856985]
- Signalling regulators without a cited paper, each inhibits STRAP: CSF2, PML, TGFB1, TGFB2, TGFB3, ZFYVE9 [Wang]
- AR (Androgen receptor) regulates transcription of STRAP [HTRIdb; PMID 20610535]
- Phosphorylation at Thr175 by MAP3K5 [PhosphoSite, Sparser; PMID 29849900]
- Phosphorylation at Ser179 by MAP3K5 [PhosphoSite, RLIMS-P, Sparser; PMID 19880523, 29849900]
- Binding partners, no direction known: EP300 [BioGRID, SPIKE; PMID 18451878]; EWSR1 [NetPath, SPIKE; PMID 17108118]; GEMIN6 [HINT, HPRD, IntAct, SPIKE; PMID 15848170, 26496610, 33961781]; GEMIN7 [HINT, HPRD, IntAct, SPIKE; PMID 15848170, 26496610, 33961781]; MTRES1 [HPRD, SPIKE; PMID 16169070]; NME1 [IntAct, Lit-BM-17, NetPath, SPIKE; PMID 17314099]; SMAD6 [CancerCellMap, Cui2007, HPRD, NetPath, Wang; PMID 10757800]; SMN1 [HINT, HPRD; PMID 19928837, 33961781, 35271311, 15848170]; SNRPB [HINT, HPRD, SPIKE; PMID 15848170, 35271311]; SNRPD2 [HINT, HPRD, SPIKE; PMID 15848170, 35271311]; SNRPD3 [HPRD, SPIKE; PMID 15848170]; SNRPE [HPRD, SPIKE; PMID 15848170]; STRAP [HPRD, NetPath; PMID 10757800, 17108118, 9856985]; SZRD1 [HINT, HuRI; PMID 33961781]

Intercellular roles and location: intracellular
NetPath pathways: Transforming growth factor beta (TGF-beta) receptor
SignaLink pathways: TGF